MNXR160616: Poly 3 hydroxyalkanoate polymerase

Reaction: C80 Medium chain length aliphatic Polyhydroxyalkanoate + CoA = Pre existent Polyhydroxyalkanoate granule + (R)-Hydroxyoctanoyl-CoA
Not balanced or not checked.
Compounds:
- C80 Medium chain length aliphatic Polyhydroxyalkanoate (MNXM1092054; biggM:C80aPHA)
- CoA (MNXM727276; chebi:57287), C21H32N7O16P3S, charge -4, SMILES CC(C)(COP(=O)([O-])OP(=O)([O-])OC[C@H]1O[C@@H](N2C=NC3=C2N=CN=C3N)[C@H](O)[C@@H]1OP(=O)([O-])[O-])[C@@H](O)C(=O)NCCC(=O)NCCS
- Pre existent Polyhydroxyalkanoate granule (MNXM1092425; biggM:PHAg)
- (R)-Hydroxyoctanoyl-CoA (MNXM4930; biggM:R_3hocoa)

The same reaction in each source database:
- BiGG PHAP2C80 (Poly 3 hydroxyalkanoate polymerase): Coenzyme A + C80 Medium chain length aliphatic Polyhydroxyalkanoate = (R)-Hydroxyoctanoyl-CoA + Pre existent Polyhydroxyalkanoate granule
